MNXR164763: ultra-long-chain fatty acid omega-hydroxylase

Reaction: omega-hydroxy-triacontanoate (MNXM27373) + an oxidized flavin (MNXM729100) + H2O (WATER) = triacontanoate (MNXM61353) + a reduced flavin (MNXM728238) + O2 (MNXM735438)
Not balanced or not checked.
Compounds:
- omega-hydroxy-triacontanoate (MNXM27373; chebi:76044), C30H59O3, charge -1, SMILES O=C([O-])CCCCCCCCCCCCCCCCCCCCCCCCCCCCCO
- an oxidized flavin (MNXM729100; chebi:60531), C12H8N4O2*, charge -1, SMILES [*]N1C2=CC(C)=C(C)C=C2N=C2C(=O)[N-]C(=O)N=C21
- H2O (WATER; mnx:WATER), H2O, charge 0, SMILES [H]O[H]
- triacontanoate (MNXM61353; chebi:31004), C30H59O2, charge -1, SMILES CCCCCCCCCCCCCCCCCCCCCCCCCCCCCC(=O)[O-]
- a reduced flavin (MNXM728238; chebi:62787), C12H11N4O2*, charge 0, SMILES [*]N1C2=CC(C)=C(C)C=C2NC2=C1NC(=O)NC2=O
- O2 (MNXM735438; chebi:15379), O2, charge 0, SMILES O=O
EC numbers: 1.14.14.177 (ultra-long-chain fatty acid omega-hydroxylase)

The same reaction in each source database:
- MetaCyc RXN-20353: triacontanoate + a reduced [NADPH-hemoprotein reductase] + dioxygen => 30-hydroxytriacontanoate + an oxidized [NADPH-hemoprotein reductase] + H2O
